Purine-Ribonucleosides (cpd27998) in ModelSEED biochemistry

formula C5H9O4R, charge 0; SMILES *[C@@H]1O[C@H](CO)[C@@H](O)[C@H]1O

Synonyms: a purine ribonucleoside; an N-D-ribosyl-purine; nebularine; purine riboside

MetaCyc Purine-Ribonucleosides

Consumed in:
- PPi + Purine-Ribonucleosides <=> Phosphate + H+ + Purine-Mononucleotides (rxn17664, EC 2.7.1.143)
- Phosphate + Purine-Ribonucleosides <=> H+ + Ribose 1-phosphate + Purine-Bases (rxn20597, EC 2.4.2.1)
- H2O + Purine-Ribonucleosides <=> H+ + Purine-Bases + RIBOSE (rxn20636, EC 3.2.2.1)
- Arsenate + Purine-Ribonucleosides <=> H+ + Purine-Bases + ribose-1-arsenate (rxn24218, EC 2.4.2.1)
- H2O + Purine-Ribonucleosides <=> H+ + D-Ribose + Purine-Bases (rxn40808, EC 3.2.2.1)
- PPi + Purine-Ribonucleosides <=> Phosphate + H+ + 5'-Phosphomononucleotide (rxn41053, EC 2.7.1.143)
- Arsenate + Purine-Ribonucleosides <=> Purine-Bases (rxn47387)